Text mining of the figure suggests these Homo sapiens genes: STAT3, JAG1, FASN, PCK1

Caption: Notch signaling regulates hepatic glucose production through synergy with FoxO1, which directly activates the transcription of G6pc and Pck1, the rate-limiting enzymes in hepatic glycogenolysis and gluconeogenesis, respectively. Transcriptionally active FoxO1 is phosphorylated by AKT and excluded from nucleus. In addition, Notch signaling promotes hepatic lipogenesis through an unknown factor that stabilizes mTORC1, which is normally activated by amino acids, as well as the insulin-PI3K-AKT pathway. mTORC1 in turn activates Srebp1c, a key factor that turns on transcription of Fasn, which encodes a rate limiting enzyme in lipogenesis. In obesity, high levels of glucose and free fatty acids (FFA) activate the AMPK-mTOC1-STAT3 pathway, which eventually upregulates Jag1 and activates Notch signaling in the neighbor hepatocyte. Dotted line indicates indirect effect. G6pc, glucose-6-phosphatase, catalytic subunit; Pck1, phosphoenolpyruvate carboxykinase; AMPK, AMP-activated protein kinase; mTORC1, mammalian target of rapamycin complex 1; STAT3, signal transducer and activator of transcription 3; Srebp1c, sterol regulatory element-binding protein 1c; FoxO1, forkhead box protein O1; TG, triglyceride; Fasn, fatty acid synthase; PI3K, phosphatidylinositol 3-kinase.
Paper: Notch signaling as a novel regulator of metabolism. Pengpeng Bi, et al. Trends Endocrinol Metab. ;26(5):248-255. PMC4435535, Figure 1
Pathway figure: Notch signaling as a novel regulator of metabolism
